An enzyme

Name of this enzyme: Transferred to 1.17.3.2
EC 1.1.3.22
Class: Oxidoreductases > Acting on the CH-OH group of donors > With oxygen as acceptor

Comment
Transferred entry: xanthine oxidase. Now EC 1.17.3.2, xanthine oxidase. The enzyme was incorrectly classified as acting on a CH-OH group

History
EC 1.1.3.22 created 1961 as EC 1.2.3.2, transferred 1984 to EC 1.1.3.22, modified 1989, deleted 2004
